Organism: Bacillus subtilis 168
Source: SubtiWiki

Genes in order:
1. hisJ (BSU_29620): histidinol phosphate phosphatase
2. S1129 (new_3032421_3032763): intergenic region
3. S1130 (new_3032765_3032908): 5'UTR of ytsP
4. S1131 (new_3032910_3033040): 5'UTR of ytsP
5. S1132 (new_3033042_3033166): 5'UTR of ytsP
6. ytsP (BSU_29640): unknown

Operon: hisJ-ytsP operon
